6-deoxy-6-sulfo-D-gluconate (cpd32386) in ModelSEED biochemistry

formula C6H10O9S, charge -2, mass 258.2; SMILES O=C([O-])[C@H](O)[C@@H](O)[C@H](O)[C@H](O)CS(=O)(=O)[O-]; InChIKey SBCIXDBITAKZCS-SQOUGZDYSA-L

Synonyms: 6-deoxy-6-sulfonato-D-gluconate; 6-deoxy-D-gluconate 6-sulfonate

MetaCyc CPD-18482; ChEBI 88093

Formed in:
- H2O + 6-deoxy-6-sulfo-D-glucono-1,5-lactone <=> H+ + 6-deoxy-6-sulfo-D-gluconate (rxn41692, EC 3.1.1.99)
Consumed in:
- 6-deoxy-6-sulfo-D-gluconate => H2O + 2-dehydro-3,6-dideoxy-6-sulfo-D-gluconate (rxn43870, EC 4.2.1.162)